Organism: Escherichia coli K-12
Cofactors: Manganese, NADPH
EC: 1.1.1.267
Copies in the complex: 2

## Function
Involved in 1-deoxy-D-xylulose-5-phosphate reductoisomerase activity. Catalyzes the NADP-dependent rearrangement and reduction of 1-deoxy-D-xylulose-5-phosphate (DXP) to 2-C-methyl-D-erythritol 4-phosphate (MEP).

## Reactions catalysed
NADPH + Hydrogen Ion + 1-Deoxy-D-xylulose 5-phosphate => NADP + 2-C-methyl-D-erythritol 4-phosphate
2-C-Methyl-D-erythritol 4-phosphate <=> 1-Deoxy-D-xylulose 5-phosphate

Enzyme or complex: 1-deoxy-D-xylulose 5-phosphate reductoisomerase (dxr, UniProt P45568)